4'-methoxydehydrocyclopeptin (cpd34387) in ModelSEED biochemistry

formula C18H16N2O3, charge 0, mass 308.336; SMILES COc1ccc(/C=C2/C(=O)Nc3ccccc3C(=O)N2C)cc1; InChIKey MWFWGXGLRBDFOQ-WJDWOHSUSA-N

Synonyms: 4'-methoxydehydrocyclopeptine

MetaCyc CPD-18300

Formed in:
- O2 + 2-Oxoglutarate + 4'-methoxycyclopeptin => H2O + CO2 + Succinate + 4'-methoxydehydrocyclopeptin (rxn41940)
Consumed in:
- O2 + 2-Oxoglutarate + 4'-methoxydehydrocyclopeptin => CO2 + Succinate + (-)-4'-methoxycyclopenin (rxn43696)